A KEGG ortholog group

## Functional classification
- KEGG Orthology (KO) > Brite Hierarchies > Protein families: signaling and cellular processes > Transporters
- Transporters > ABC transporters, prokaryotic type > ABC-2 type and other transporters > Antimicrobial peptide resistance transporter

Name of this ortholog: antimicrobial peptide resistance transport system permease protein
KEGG ortholog K24948
Symbol: yknZ, yvrN

## Genes in model organisms
- Bacillus subtilis subsp. subtilis 168: yknZ, yvrN

## Cross-references
- COG: COG0577
- TC: 3.A.1.122

## References
- Yamada Y et al. YknWXYZ is an unusual four-component transporter with a role in protection against sporulation-delaying-protein-induced killing of Bacillus subtilis. J Bacteriol 194:4386-94 (2012) doi:10.1128/JB.00223-12
- Yang HB et al. Structure of a MacAB-like efflux pump from Streptococcus pneumoniae. Nat Commun 9:196 (2018) doi:10.1038/s41467-017-02741-4
